FGD6 (FYVE, RhoGEF and PH domain containing 6)
Signalling relations curated in SPIKE. Organism: Homo sapiens.

Upstream: CREB1 activates (+) FGD6 by transcription regulation. CREB1 TF target genes [Sherman 2010, PMID 20864035]